Text mining of the figure suggests these Homo sapiens genes: HLA-DRB1, TREM1, JAK2

Caption: Monocytes from MS patients cluster independently from HV and display enhanced inflammatory pathways. Microarrays were used to compare MS patient monocytes to monocytes from HV. (A) A principal component analysis clearly distinguishes independent clustering of MS patient monocytes and HV. (B) Canonical pathways significantly upregulated in MS patient monocytes were determined by Ingenuity Pathway Analysis. Several of these top pathways are important in proinflammatory functions of monocytes (IL‐17 signaling, bacterial recognition, TLR signaling, pathogenesis of MS) (see Supplementary References). All pathways achieved a threshold greater than 1% (straight orange line). Ratios for number of genes in the pathway enriched in the dataset compared to total number of known genes in the pathway are represented by the jagged orange line. Two‐way ANOVA under Benjamini‐Hochberg, False Discovery Rate, Matthew's Correlation Coefficient (BH FDR MCC) with Tukey's test. P < 0.05, n = 4/group. MS, multiple sclerosis; HV, healthy volunteers; ANOVA, analysis of variance.
Paper: Pioglitazone regulates myelin phagocytosis and multiple sclerosis monocytes. Muktha S. Natrajan, et al. Ann Clin Transl Neurol. 2015 Dec;2(12):1071-1084. PMC4693592, F2
Pathway figure: Monocytes from MS patients cluster independently from HV and display enhanced inflammatory pathways
